MAP kinase-interacting serine/threonine-protein kinase 1 (MKNK1) (MAP kinase-interacting serine/threonine-protein kinase 1, MKNK1, UniProt Q9BUB5)

Organism: Homo sapiens
EC: 2.7.11.1

Function:
May play a role in the response to environmental stress and cytokines. Appears to regulate transcription by phosphorylating EIF4E, thus increasing the affinity of this protein for the 7-methylguanosine-containing mRNA cap

Reactions it takes part in:
MAP kinase-interacting serine/threonine-protein kinase 1 (MKNK1) => [Eukaryotic translation initiation factor 4E:EIF4G complex:EIF4A1+EIF4A2]
PPP2CA + EIF4EBP1+EIF4E + MAP kinase-interacting serine/threonine-protein kinase 1 (MKNK1) => [Eukaryotic translation initiation factor 4E:EIF4G complex:EIF4A1+EIF4A2]

Regulation:
Mitogen-activated protein kinase 14 with Magnesium activates (+) MAP kinase-interacting serine/threonine-protein kinase 1 (MKNK1)